Hydrogels
Rattus norvegicus, Comparative Toxicogenomics Database, MeSH D020100

Hydrogels results in increased expression of protein:
- Alb (PMID 27288928)

Interactions in context:
- [Curcumin analog co-treated with Hydrogels] inhibits the reaction [Aflatoxin B1 results in decreased expression of ALB protein] (PMID 27288928)
- [Curcumin analog co-treated with Hydrogels] results in increased expression of ALB protein (PMID 27288928)
- [Curcumin analog co-treated with Hydrogels] inhibits the reaction [Aflatoxin B1 results in increased expression of BAX mRNA] (PMID 27288928)
- [Curcumin analog co-treated with Hydrogels] inhibits the reaction [Aflatoxin B1 results in decreased expression of BCL2 mRNA] (PMID 27288928)
- [Curcumin analog co-treated with Hydrogels] inhibits the reaction [Aflatoxin B1 results in increased expression of CASP3 mRNA] (PMID 27288928)
- [Curcumin analog co-treated with Hydrogels] inhibits the reaction [Aflatoxin B1 results in increased activity of GPT protein] (PMID 27288928)

Effects on cell and tissue processes:
- [Curcumin analog co-treated with Hydrogels] inhibits the reaction [Aflatoxin B1 results in increased cellular response to DNA damage stimulus], in Liver (PMID 27288928)
- [Curcumin analog co-treated with Hydrogels] inhibits the reaction [Aflatoxin B1 results in increased cellular response to DNA damage stimulus], in Bone Marrow (PMID 27288928)
- [Curcumin analog co-treated with Hydrogels] inhibits the reaction [Aflatoxin B1 results in increased cellular response to DNA damage stimulus], in Spleen (PMID 27288928)
- [Curcumin analog co-treated with Hydrogels] affects creatinine metabolic process (PMID 27288928)
- [Curcumin analog co-treated with Hydrogels] inhibits the reaction [Aflatoxin B1 affects creatinine metabolic process] (PMID 27288928)
- [Curcumin analog co-treated with Hydrogels] inhibits the reaction [Aflatoxin B1 results in increased urate biosynthetic process] (PMID 27288928)
- [Curcumin analog co-treated with Hydrogels] results in decreased urate biosynthetic process (PMID 27288928)
- [Curcumin analog co-treated with Hydrogels] affects urate metabolic process (PMID 27288928)
- [Curcumin analog co-treated with Hydrogels] inhibits the reaction [Aflatoxin B1 affects urate metabolic process] (PMID 27288928)
- Hydrogels affects urate metabolic process (PMID 27288928)
